Organism: Homo sapiens

Regulation collected from pathway and interaction resources:
1. AR (Androgen receptor) regulates transcription of [this gene product] [HTRIdb; PMID 20610535]
2. MYC (Myc proto-oncogene protein) induces transcription of [this gene product] [DoRothEA-A, HTRI, HTRIdb, JASPAR, RegNetwork, TRED, DoRothEA confidence A; PMID 12695333]
3. hsa-miR-125b targets the mRNA of [this gene product] [miRTarBase; PMID 24811246]
4. hsa-miR-1275 targets the mRNA of [this gene product] [miRTarBase; PMID 36290289]
5. hsa-miR-30b-5p targets the mRNA of [this gene product] [miRTarBase; PMID 26309359]
6. hsa-miR-9 targets the mRNA of [this gene product] [miRTarBase; PMID 33380806]
7. hsa-miR-9-3p targets the mRNA of [this gene product] [miRTarBase; PMID 31938057]
8. Binding partners, no direction known: DHPS [HINT, HPRD, HuRI, IntAct, SPIKE; PMID 33961781, 16189514, 25416956, 32296183]; SDCBP [HuRI, IntAct; PMID 25416956, 32296183]

Intercellular roles and location: intracellular

Target: EIF5A2
Identifier: Q9GZV4
Protein name: Eukaryotic translation initiation factor 5A-2